(Gal)2 (GalNAc)2 (GlcNAc)1 (LFuc)1 (Neu5Ac)1
KEGG glycan G02883

[Properties]
Mass: 1389.3
Composition: (Gal)2 (GalNAc)2 (GlcNAc)1 (LFuc)1 (Neu5Ac)1

[Cross-references]
CCSD
GlyTouCan: G82071BT
JCGGDB: JCGG-STR009809

[References]
Nasir-Ud-Din et al. Structure of sialyloligosaccharides isolated from bonnet monkey (Macaca radiata) cervical mucus glycoproteins exhibiting multiple blood group activities. J Biol Chem 261:1992-7 (1986) PMID:3944123
